Cefuroxime
Rattus norvegicus, Comparative Toxicogenomics Database, MeSH D002444

Cefuroxime results in decreased activity of protein:
- Cat (PMID 30797828)

Effects on cell and tissue processes:
- Cefuroxime affects carbonate dehydratase activity, in Eye (PMID 29457666)
- [Cefuroxime affects carbonate dehydratase activity] which affects regulation of lyase activity, in Eye (PMID 29457666)
- Cefuroxime results in decreased glutathione peroxidase activity, in Testis (PMID 30797828)
- Cefuroxime results in increased lipid catabolic process, in Testis (PMID 30797828)
- Cefuroxime results in decreased sperm motility, in Epididymis (PMID 30797828)
- Cefuroxime results in decreased superoxide dismutase activity, in Testis (PMID 30797828)
- Cefuroxime results in decreased testosterone biosynthetic process, in Plasma (PMID 30797828)
